OR9Q2 (olfactory receptor, family 9, subfamily Q, member 2)
Signalling relations curated in SPIKE. Organism: Homo sapiens.

Member of: Olfactory receptors-F9 (family)